Pathway: lipoprotein biosynthesis (N-acyl transfer)
Organism: Bordetella pertussis (strain Tohama I / ATCC BAA-589 / NCTC 13251)

Class: Protein modification

Member: Putative apolipoprotein N-acyltransferase, gene lnt (BP1037), UniProt P61034, EC 2.3.1.269
  N-terminal S-1,2-diacyl-sn-glyceryl-L-cysteinyl-[lipoprotein] + a glycerophospholipid = N-acyl-S-1,2-diacyl-sn-glyceryl-L-cysteinyl-[lipoprotein] + a 2-acyl-sn-glycero-3-phospholipid + H(+) [RHEA:48228]
  Location: Cell inner membrane; Multi-pass membrane protein
  Function: Catalyzes the phospholipid dependent N-acylation of the N-terminal cysteine of apolipoprotein, the last step in lipoprotein maturation.
  Evidence for the pathway: by sequence model
